# EBV LMP1 to NFKB signaling pathway
KEGG network element N00265, Homo sapiens
Type: Pathogen

Definition:
LMP1 -> (TRADD+TRAF6) -> (TAB1/2+TAK1) -> IKK -> NFKBIA -> NFKB

Steps:
1. LMP1 activates (TRADD+TRAF6).
2. (TRADD+TRAF6) activates (TAB1/2+TAK1) ((TAB1, TAB2)+MAP3K7).
3. (TAB1/2+TAK1) activates IKK (CHUK+IKBKB+IKBKG).
4. IKK acts upstream of NFKBIA.
5. NFKBIA acts upstream of NFKB (NFKB1+RELA).

Perturbants:
* K19459 (LMP1)  LMP1; EBV latent membrane protein 1

Genes:
* TRADD; TNFRSF1A associated via death domain (GeneID 8717)
* TRAF6; TNF receptor associated factor 6 (GeneID 7189)
* TAB1; TGF-beta activated kinase 1 (MAP3K7) binding protein 1 (GeneID 10454)
* TAB2; TGF-beta activated kinase 1 (MAP3K7) binding protein 2 (GeneID 23118)
* MAP3K7; mitogen-activated protein kinase kinase kinase 7 (GeneID 6885)
* CHUK; component of inhibitor of nuclear factor kappa B kinase complex (GeneID 1147)
* IKBKB; inhibitor of nuclear factor kappa B kinase subunit beta (GeneID 3551)
* IKBKG; inhibitor of nuclear factor kappa B kinase regulatory subunit gamma (GeneID 8517)
* NFKBIA; NFKB inhibitor alpha (GeneID 4792)
* NFKB1; nuclear factor kappa B subunit 1 (GeneID 4790)
* RELA; RELA proto-oncogene, NF-kB subunit (GeneID 5970)

Network maps:
* TNF signaling (nt06516)
* Epstein-Barr virus (EBV) (nt06165)

Pathways:
* Epstein-Barr virus infection (hsa05169)

Diseases:
* Burkitt lymphoma (H00008)
* Hodgkin lymphoma (H00007)
* Nasopharyngeal cancer (H00054)

References:
* Ersing I et al. NF-kappaB and IRF7 pathway activation by Epstein-Barr virus Latent Membrane Protein 1. Viruses 5:1587-606 (2013) doi:10.3390/v5061587
* Dawson CW et al. The role of the EBV-encoded latent membrane proteins LMP1 and LMP2 in the pathogenesis of nasopharyngeal carcinoma (NPC). Semin Cancer Biol 22:144-53 (2012) doi:10.1016/j.semcancer.2012.01.004
* Wang LW et al. Epstein-Barr Virus LMP1-Mediated Oncogenicity. J Virol 91:e01718-16 (2017) doi:10.1128/JVI.01718-16
* Mori N et al. Repression of Smad-dependent transforming growth factor-beta signaling by Epstein-Barr virus latent membrane protein 1 through nuclear factor-kappaB. Int J Cancer 105:661-8 (2003) doi:10.1002/ijc.11146
* Edwards RH et al. Changes in expression induced by Epstein-Barr Virus LMP1-CTAR1: potential role of bcl3. MBio 6:e00441-15 (2015) doi:10.1128/mBio.00441-15
